JDTic
Type: synthetic organic

Targets:
1. κ receptor [OPRK1] (antagonist, selective; pKi 9.0-9.4; human; PMID 25635572, 11495579, 23976952)
2. κ receptor [OPRK1] (antagonist, selective; pKi 11.2; human; PMID 11495579)